Organisms with evidence: Homo sapiens
Source: MetaCyc

Reaction steps:
1. melatonin + 2 hydrogen peroxide => N1-acetyl-N2-formyl-5-methoxykynuramine + 2 H2O
   enzyme: melatonin myeloperoxidase, gene not recorded (protein myeloperoxidase heavy chain + myeloperoxidase light chain)
   enzyme: N1-acetyl-N2-formyl-5-methoxykynuramine synthase [Homo sapiens], encoded by MPO
2. N1-acetyl-N2-formyl-5-methoxykynuramine + H2O => N-acetyl-5-methoxykynurenamine + formate + H+
   enzyme: N1-acetyl-N2-formyl-5-methoxykynuramine formamidase, gene not recorded

Genes (1): MPO

The pathway described above is: melatonin degradation III

Identifier: PWY-6400
Pathway class: Melatonin Degradation
Part of: superpathway of melatonin degradation
Expected taxonomic range: Vertebrata
